erythro-tetrahydrobiopterin biosynthesis II (MetaCyc pathway)

4 reactions in ModelSEED biochemistry, ordered through shared intermediates.

1. H2O + GTP => Formate + H+ + 7,8-Dihydroneopterin 3'-triphosphate
  GTP 7,8-8,9-dihydrolase, rxn00299; EC 3.5.4.16
2. 7,8-Dihydroneopterin 3'-triphosphate <=> Triphosphate + 6-Pyruvoyltetrahydropterin
  2-amino-4-hydroxy-6-(erythro-1,2,3-trihydroxypropyl) dihydropteridine triphosphate lyase, rxn02986; EC 4.2.3.12
3. NADP + 6-Lactoyl-5,6,7,8-tetrahydropterin <=> NADPH + H+ + 6-Pyruvoyltetrahydropterin
  6-Lactoyl-5,6,7,8-tetrahydropterin:NADP+ 2'-oxidoreductase, rxn02985; EC 1.1.1.153, 1.1.1.220
4. NADP + Tetrahydrobiopterin <=> NADPH + H+ + 6-Lactoyl-5,6,7,8-tetrahydropterin
  Tetrahydrobiopterin:NADP+ oxidoreductase, rxn01324; EC 1.1.1.153

Classes: Tetrahydrobiopterin Biosynthesis; Cofactor, Prosthetic Group, Electron Carrier, and Vitamin Biosynthesis